Edn2 (MGI:MGI:95284)
Organism: Mus musculus
Type: Gene Ontology causal activity model

Annotated activities:
- Edn2 acts causally upstream of or within positive regulation of smooth muscle contraction [PMID 2768235]
- Edn2 acts causally upstream of or within temperature homeostasis [PMID 23676500]
- Edn2 acts causally upstream of or within lung alveolus development [PMID 23676500]
- Edn2 acts causally upstream of or within energy homeostasis [PMID 23676500]